BioModels BIOMD0000000745: Jarrett2018 - trastuzumab-induced immune response in murine HER2+ breast cancer model

Organism: Mus musculus
Publication: PMID 30239754, doi:10.1093/imammb/dqy014
Annotated as: GO:0002418, EFO:0000305

The paper describes a model on the trastuzumab-induced immune response in murine(mouse) HER2+ breast cancer. Created by COPASI 4.25 (Build 207)
This model is described in the article: Mathematical modelling of trastuzumab-induced immune response in an in vivo murine model of HER2+ breast cancer Angela M. Jarrett, Meghan J. Bloom, Wesley Godfrey, Anum K. Syed, David A. Ekrut, Lauren I. Ehrlich, Thomas E. Yankeelov, Anna G. Sorace Mathematical Medicine and Biology: A Journal of the IMA (2018) 00, 1–30
Abstract: The goal of this study is to develop an integrated, mathematical–experimental approach for understanding the interactions between the immune system and the effects of trastuzumab on breast cancer that overexpresses the human epidermal growth factor receptor 2 (HER2+). A system of coupled, ordinary differential equations was constructed to describe the temporal changes in tumour growth, along with intratumoural changes in the immune response, vascularity, necrosis and hypoxia. The mathematical model is calibrated with serially acquired experimental data of tumour volume, vascularity, necrosis and hypoxia obtained from either imaging or histology from a murine model of HER2+ breast cancer. Sensitivity analysis shows that model components are sensitive for 12 of 13 parameters, but accounting for uncertainty in the parameter values, model simulations still agree with the experimental data. Given theinitial conditions, the mathematical model predicts an increase in the immune infiltrates over time in the treated animals. Immunofluorescent staining results are presented that validate this prediction by showing an increased co-staining of CD11c and F4/80 (proteins expressed by dendritic cells and/or macrophages) in the total tissue for the treated tumours compared to the controls. We posit that the proposed mathematical–experimental approach can be used to elucidate driving interactions between the trastuzumab-induced responses in the tumour and the immune system that drive the stabilization of vasculature while simultaneously decreasing tumour growth—conclusions revealed by the mathematical model that were not deducible from the experimental data alone.

Compartments: breast tumor (size 1) NCIT:C94498

Species
- T: initial 0.2; NCIT:C94515. volume of tumor in ml
- I: initial 0.071; GO:0002418. fraction of immune response
- V: initial 0.12. fraction of vascular delivery
- N: initial 0.1; GO:0070265. fraction of necrosis
- H: initial 0.18; NCIT:C3890. fraction of hypoxia normal tissue 0

Reactions
1. tumor death: T => (nothing)
   modifier: I (raises the rate)
   rate = tumor * t_d_1(I, T, ut)
   GO:0008219, NCIT:C94498
2. tumor growth: (nothing) => T
   modifier: H (raises the rate)
   rate = tumor * t_g_1(H, T, g, rho)
   GO:0008283, NCIT:C94498
3. immune stimulation: (nothing) => I
   modifiers: V (raises the rate), N (raises the rate)
   rate = tumor * i__1(N, V, an, av)
   GO:0050778, NCIT:C94498
4. immune inhibition: I => (nothing)
   modifiers: V (raises the rate), N (raises the rate), T (raises the rate)
   rate = tumor * i__1_0(I, N, T, V, an, av, ui)
   GO:0050777, NCIT:C94498
5. vasc increase: (nothing) => V
   modifiers: T (raises the rate), I (raises the rate)
   rate = tumor * v__1(I, T, ai, at)
   GO:0010232, NCIT:C94498
6. vasc decrease: V => (nothing)
   modifiers: T (raises the rate), I (raises the rate)
   rate = tumor * v__1_0(I, T, V, ai, at, uv)
   NCIT:C94498
7. necrotise: (nothing) => N
   modifier: V (raises the rate)
   rate = tumor * n__1(N, V, beta)
   GO:0070265, NCIT:C94498
8. de-necrotise: N => (nothing)
   modifiers: V (raises the rate), I (raises the rate)
   rate = tumor * n__1_0(I, N, V, beta, un)
   NCIT:C94498, GO:0070265
9. hypoxia: (nothing) => H
   modifier: V (raises the rate)
   rate = tumor * h__1(H, V, delta, gamma)
   NCIT:C94498
10. normoxia: H => (nothing)
   modifier: V (raises the rate)
   rate = tumor * h__1_0(H, V, delta, gamma)
   NCIT:C94498

Functions
- t_d_1(I, T, ut) = ut * T * I
- i__1(N, V, an, av) = av * V + an * N
- t_g_1(H, T, g, rho) = g * T * (rho * H + 1)
- i__1_0(I, N, T, V, an, av, ui) = av * V * I + an * N * I + ui * I * T
- v__1(I, T, ai, at) = at * T + ai * I
- v__1_0(I, T, V, ai, at, uv) = at * T * V + ai * I * V + uv * V * T
- n__1(N, V, beta) = beta + beta * V * N
- n__1_0(I, N, V, beta, un) = beta * V + beta * N + un * N * I
- h__1(H, V, delta, gamma) = gamma * delta * H + gamma * V * H * H
- h__1_0(H, V, delta, gamma) = gamma * delta * H * H + gamma * V * H

Parameters
g = 0.044 1/ms; an = 0.2 1/ms; av = 0.199 1/ms; ut = 0.187 1/ms; ui = 0.722 1/ms; at = 0.101 1/ms; ai = 0.045 1/ms; uv = 1.723 1/ms; beta = 0.027 1/ms; un = 0.911 1/ms; gamma = 0.743 1/ms; delta = 0.284 1
rho = 1.523 1